Organism: Yersinia pseudotuberculosis serotype O:3 (strain YPIII)

Member: Anhydro-N-acetylmuramic acid kinase, gene anmK (YPK_1878), UniProt B1JJ75, EC 2.7.1.170
  1,6-anhydro-N-acetyl-beta-muramate + ATP + H2O = N-acetyl-D-muramate 6-phosphate + ADP + H(+) [RHEA:24952]
  Evidence for the pathway: by sequence model
Member: N-acetylmuramic acid 6-phosphate etherase, gene murQ (YPK_1249), UniProt B1JRW1, EC 4.2.1.126
  N-acetyl-D-muramate 6-phosphate + H2O = N-acetyl-D-glucosamine 6-phosphate + (R)-lactate [RHEA:26410]
  Evidence for the pathway: by sequence model

Pathway: 1,6-anhydro-N-acetylmuramate degradation (amino-sugar metabolism) in Yersinia pseudotuberculosis serotype O:3 (strain YPIII).
